Pathway figure: Major signalling pathways involved in the control of skeletal muscle hypertrophy and mitochondrial biogenesis
Paper: Can muscle protein metabolism be specifically targeted by exercise training in COPD?. Davina C. M. Simoes, et al. J Thorac Dis. 2018 May;10(Suppl 12):S1367-S1376. PMC5989100, F2
Candidate Homo sapiens genes, from OCR of the figure and alias matching: IGF1, TSC2, TSC1, RHEB, MTOR

Caption: Diagram of the major signalling pathways involved in the control of skeletal muscle hypertrophy and mitochondrial biogenesis. Voluntary exercise training activates kinases/phosphatases to mediate a specific exercise-induced signal. The cross talk among the numerous signalling pathways activated and the multiple site regulation produces a high sensitive and complex transduction network. Activation of AMPK by aerobic/endurance exercise training enhances mitochondrial biogenesis partly by directly phosphorylating and activating PGC-1α. Resistance training is a potent stimulus for the increase in skeletal muscle mass. Activation of FAK through integrins leads to the inhibition of TSC, thereby permitting activation of mTOR. In addition, hypertrophy is promoted by activation of IGF-1 activating PI3K/Akt/mTOR signaling pathway that leads to hypertrophy. AMPK, AMP-activated protein kinase; PGC-1α, PPAR-γ coactivator 1α; FAK, focal adhesion kinase; TSC, tuberous sclerosis complex; mTOR, mammalian target of rapamycin; IGF-1, insulin-like growth factor 1; PI3K, phosphatidylinositide 3-kinases.
